A KEGG ortholog group

## Functional classification
- KEGG Orthology (KO) > Brite Hierarchies > Protein families: signaling and cellular processes > Transporters
- Transporters > Other transporters > Electrochemical potential-driven transporters

This ortholog is S-type anion channel.
KEGG ortholog K26672
Symbol: SLAC1, SLAH

## Genes in model organisms
- Arabidopsis thaliana (thale cress): OZS1, SLAH4, SLAH1, SLAH2, SLAH3
- Oryza sativa japonica (Japanese rice): 4325432, 4326677, 4326745, 4336733, 4339749, 9268673

## Cross-references
- GO: 0008308
- TC: 2.A.16.5

## References
- Vahisalu T et al. SLAC1 is required for plant guard cell S-type anion channel function in stomatal signalling. Nature 452:487-91 (2008) doi:10.1038/nature06608
- Negi J et al. CO2 regulator SLAC1 and its homologues are essential for anion homeostasis in plant cells. Nature 452:483-6 (2008) doi:10.1038/nature06720
